Cdc34 (MGI:MGI:102657)
Organism: Mus musculus
Type: Gene Ontology causal activity model

Annotated activities:
- Cdc34 has ubiquitin conjugating enzyme activity [direct assay: PMID 10230407]